Anticholesteremic Agents
Mus musculus, Comparative Toxicogenomics Database, MeSH D000924

Anticholesteremic Agents results in increased expression of mRNA:
- Cyp7a1, Cyp8b1, Hmgcr, Ldlr, Srebf2 (PMID 28275691)

Anticholesteremic Agents results in decreased phosphorylation of protein:
- Eif4ebp1, Gsk3b, Rps6 (PMID 28275691)

Anticholesteremic Agents results in increased expression of protein modified form:
- Map1lc3b (PMID 28275691)

Anticholesteremic Agents results in decreased expression of mRNA:
- Nr0b2 (PMID 28275691)

Anticholesteremic Agents results in increased expression of protein:
- Srebf2 (PMID 28275691)

Interactions in context:
- Anticholesteremic Agents inhibits the reaction [[Dietary Fats co-treated with Dietary Sucrose] results in decreased expression of ATG5 mRNA] (PMID 28275691)
- Anticholesteremic Agents inhibits the reaction [[Dietary Fats co-treated with Dietary Sucrose] results in decreased expression of ATG7 mRNA] (PMID 28275691)
- Anticholesteremic Agents inhibits the reaction [[Dietary Fats co-treated with Dietary Sucrose] results in decreased expression of CYP8B1 mRNA] (PMID 28275691)
- Anticholesteremic Agents inhibits the reaction [[Dietary Fats co-treated with Dietary Sucrose] results in decreased expression of HMGCR mRNA] (PMID 28275691)
- Anticholesteremic Agents inhibits the reaction [[Dietary Fats co-treated with Dietary Sucrose] results in decreased expression of LDLR mRNA] (PMID 28275691)
- Anticholesteremic Agents inhibits the reaction [[Dietary Fats co-treated with Dietary Sucrose] results in decreased expression of MAP1LC3B mRNA] (PMID 28275691)
- Anticholesteremic Agents inhibits the reaction [[Dietary Fats co-treated with Dietary Sucrose] results in decreased expression of MAP1LC3B protein modified form] (PMID 28275691)
- Anticholesteremic Agents inhibits the reaction [[Dietary Fats co-treated with Dietary Sucrose] results in decreased expression of SQSTM1 mRNA] (PMID 28275691)
- Anticholesteremic Agents inhibits the reaction [[Dietary Fats co-treated with Dietary Sucrose] results in decreased expression of SREBF2 mRNA] (PMID 28275691)
- Anticholesteremic Agents inhibits the reaction [[Dietary Fats co-treated with Dietary Sucrose] results in decreased expression of ULK1 mRNA] (PMID 28275691)

Effects on cell and tissue processes:
- Anticholesteremic Agents results in decreased activation of protein kinase B activity, in Liver (PMID 28275691)
- Anticholesteremic Agents inhibits the reaction [[Dietary Fats co-treated with Dietary Sucrose] results in decreased cholesterol homeostasis], in Liver (PMID 28275691)
- Anticholesteremic Agents inhibits the reaction [[Dietary Fats co-treated with Dietary Sucrose] results in decreased cholesterol homeostasis], in Plasma (PMID 28275691)
- Anticholesteremic Agents inhibits the reaction [[[Dietary Fats co-treated with Dietary Sucrose] results in decreased cholesterol homeostasis] which results in decreased abundance of Cholesterol Esters], in Liver (PMID 28275691)
- Anticholesteremic Agents inhibits the reaction [[[Dietary Fats co-treated with Dietary Sucrose] results in decreased cholesterol homeostasis] which results in increased abundance of Cholesterol], in Liver (PMID 28275691)
- Anticholesteremic Agents inhibits the reaction [[[Dietary Fats co-treated with Dietary Sucrose] results in decreased cholesterol homeostasis] which results in increased abundance of Cholesterol], in Plasma (PMID 28275691)
- Anticholesteremic Agents inhibits the reaction [[Dietary Fats co-treated with Dietary Sucrose] results in increased negative regulation of mitochondrial ATP synthesis coupled electron transport], in Mitochondria, Liver (PMID 28275691)
- Anticholesteremic Agents affects phosphatidylcholine metabolic process, in Liver (PMID 28275691)
- Anticholesteremic Agents affects phosphatidylethanolamine metabolic process, in Liver (PMID 28275691)
- Anticholesteremic Agents affects phosphatidylinositol metabolic process, in Liver (PMID 28275691)
- Anticholesteremic Agents promotes the reaction [[Dietary Fats co-treated with Dietary Sucrose] results in increased positive regulation of autophagosome assembly], in Liver (PMID 28275691)
- Anticholesteremic Agents results in increased positive regulation of autophagosome assembly, in Liver (PMID 28275691)
- Anticholesteremic Agents affects regulation of bile acid biosynthetic process, in Liver (PMID 28275691)
- [Anticholesteremic Agents affects regulation of bile acid biosynthetic process] which results in decreased abundance of Cholesterol, in Liver (PMID 28275691)
- [Anticholesteremic Agents affects regulation of bile acid biosynthetic process] which results in decreased abundance of tauromuricholic acid, in Liver (PMID 28275691)
- [Anticholesteremic Agents affects regulation of bile acid biosynthetic process] which results in decreased abundance of ursodoxicoltaurine, in Liver (PMID 28275691)
- [Anticholesteremic Agents affects regulation of bile acid biosynthetic process] which results in increased abundance of 7 alpha-hydroxy-3-oxo-4-cholestenoic acid, in Liver (PMID 28275691)
- [Anticholesteremic Agents affects regulation of bile acid biosynthetic process] which results in increased abundance of cholest-5-en-3 beta,7 alpha-diol, in Liver (PMID 28275691)
- Anticholesteremic Agents affects sphingomyelin metabolic process, in Liver (PMID 28275691)
- Anticholesteremic Agents inhibits the reaction [[Dietary Fats co-treated with Dietary Sucrose] results in decreased triglyceride homeostasis], in Liver (PMID 28275691)
- Anticholesteremic Agents inhibits the reaction [[[Dietary Fats co-treated with Dietary Sucrose] results in decreased triglyceride homeostasis] which results in increased abundance of Triglycerides], in Liver (PMID 28275691)
